4(R),8-dimethyl-trans-2-nonenoyl-CoA (Homo sapiens): relations recorded in Recon X
Pathway Commons derived these pairs by rule from the database's reactions. Any PMIDs belong to those reactions, and may not test the pair.

4(R),8-dimethyl-trans-2-nonenoyl-CoA is produced from FAD [PMID 9469587, 9819701, 10407780].
4(R),8-dimethyl-trans-2-nonenoyl-CoA is used to produce FAD [PMID 9469587, 9819701, 10407780].